oxalate biosynthesis

Organisms with evidence: Aspergillus fumigatus, Aspergillus niger, Botrytis cinerea, Dianthus caryophyllus, Fomitopsis palustris, Sclerotinia sclerotiorum
Source: MetaCyc

Identifier: PWY-6699
Pathway class: Secondary Metabolite Biosynthesis
Expected taxonomic range: Viridiplantae; Fungi
Expected taxonomic range: Viridiplantae; Fungi
References: PMID 6712607, 16656975, 10500844, 15502012, 7947743, 17244616, 15962786, 3132096, 179820, 16342929, 16749035, 11553780, 11810498, 16342930, 8590475, 16395587

Summary:
Oxalate is the most oxidized two-carbon compound. It is made in high concentrations by some plants and fungi and can reach high micromolar concentrations in soil. Oxalate is toxic to mammals but is metabolized by many bacteria and plants by various pathways.

Numerous filamentous fungi, including the food biotechnology fungus Aspergillus niger, the opportunistic human pathogen Aspergillus fumigatus, the phytopathogenic fungi Botrytis cinerea and Sclerotinia sclerotiorum, as well as many brown-rot and white-rot basidiomycetes, are able to efficiently produce large quantities of oxalate [PMID 3132096, 10500844]. It is known that oxalate secretion is associated with fungal pathogenesis [PMID 3132096, 11810498, 15502012, 15962786]. In the wood-rotting fungus Fomitopsis palustris oxalate is formed as the product of glucose metabolism via oxaloacetate [PMID 11553780].

There are three potential routes for production of oxalate in fungi: oxidation of glyoxylate (EC 1.2.3.5) [PMID 6712607], oxidation of glycolaldehyde [PMID 7947743], and hydrolysis of oxaloacetate (EC 3.7.1.1) [PMID 179820]. However, the results of studies of 14CO2 incorporation into the metabolite pools of Aspergillus niger indicated that oxalate is derived from oxaloacetate [PMID 3132096]. Thus, while oxalate is generated through several different biochemical pathways in fungi, oxaloacetate acetylhydrolase-catalyzed hydrolytic cleavage of oxaloacetate is believed to be an especially important route [PMID 3132096].

The enzymatic formation of oxalate and acetate from oxaloacetate has been first reported in 1956, from the mold Aspergillus niger [Hayaishi56]. That enzyme was not purified at the time, but it was shown that it required manganese. In subsequent studies the enzyme was partially purified [PMID 179820] and a mutant was obtained [PMID 8590475]. The OAHA gene encoding the enzyme has been identified in Aspergillus niger and cloned from the fungus Botrytis cinerea [PMID 17244616].

While the enzyme is most common in fungi, its activity has been described in some plants, especially those of the genus Oxalis [PMID 16749035, 16656975, 16342929, 16395587]. The petal death protein from the flowering plant Dianthus caryophyllus has been purified and shown to possess oxaloacetate acetylhydrolase activity in addition to 2-alkylmalate C-C bond lyase activity [PMID 16342930].

Steps:
1. oxaloacetate + H2O => oxalate + acetate + H+ (EC 3.7.1.1; OXALOACETASE-RXN)
   enzyme: oxaloacetate acetylhydrolase [Botryotinia fuckeliana], encoded by OAHA (Q6PNM8); cofactors: Mg2+, Mn2+

Genes (1): OAHA
